Epithelial sodium channel (ENaC)
Organism: Homo sapiens
Source: scConnect, family

Members (4):
1. SCNN1A, SCNN1B, SCNN1D, SCNN1G